Carbohydrate degradation in Herbaspirillum huttiense subsp. putei (strain ATCC 14670 / DSM 10281 / JCM 21423 / CCUG 20333 / IAM 15032 / NBRC 102521 / NCIMB 9462 / 266)

Class: Carbohydrate degradation

Member: 2-dehydro-3-deoxy-D-arabinonate/2-dehydro-3-deoxy-L-fuconate 4-dehydrogenase, gene C785_RS13675, UniProt P0DY78, EC 1.1.1.434
  2-dehydro-3-deoxy-D-arabinonate + NAD(+) => 5-hydroxy-2,4-dioxopentanoate + NADH + H(+) [RHEA:75195] PMID:30655589
  2-dehydro-3-deoxy-L-fuconate + NAD(+) = 2,4-didehydro-3-deoxy-L-rhamnonate + NADH + H(+) [RHEA:75191] PMID:30655589
  Evidence for the pathway: curator inference (PMID:30655589)
